Reaction: NADH (MNXM10) + a (2E,7Z)-hexadeca-2,7-dienoyl-[acp] (MNXM147900) + H(+) (MNXM1) = a (7Z)-hexadec-7-enoyl-[acp] (MNXM147909) + NAD(+) (MNXM8)
Mass and charge balanced.

The same reaction in each source database:
- MetaCyc: a (7Z)-hexadec-7-enoyl-[acp] + NAD+ <= a (2E,7Z)-hexadeca-2,7-dienoyl-[acp] + NADH + H+
- ModelSEED: NAD + 7Z-hexadec-7-enoyl-ACPs = NADH + H+ + 2E-7Z-hexadeca-2-7-dienoyl-ACPs

Names: enoyl-[acyl-carrier-protein] reductase (NADH)
EC numbers: 1.3.1.9 (enoyl-[acyl-carrier-protein] reductase (NADH))
Source identifiers: MetaCyc RXN-16624, ModelSEED rxn47633
MetaNetX MNXR120244
